ICOSLG-ICOS pair activates T follicular helper cell differentiation (Human)
GO-CAM causal activity model. Organism: Homo sapiens.

Steps, upstream to downstream:
1. receptor ligand activity, enabled by ICOSLG [direct assay: PMID 33033255]
   input: ICOS [PMID 33033255]
   occurs in: plasma membrane [PMID 11007762]
   part of: T follicular helper cell differentiation [PMID 24411167]
   directly positively regulates (+) step 2 (ICOS signaling receptor activity) [direct assay: PMID 33033255]
2. signaling receptor activity, enabled by ICOS [direct assay: PMID 33033255]
   input: TBK1 [PMID 27135603]; PIK3R1 [PMID 30523347]
   occurs in: plasma membrane [PMID 30523347]
   part of: T follicular helper cell differentiation [PMID 27135603]
   directly positively regulates (+) step 4 (TBK1 protein serine/threonine kinase activity) [direct assay: PMID 33033255]; step 3 (PIK3R1 phosphatidylinositol 3-kinase regulator activity) [direct assay: PMID 33033255]
3. phosphatidylinositol 3-kinase regulator activity, enabled by PIK3R1 [direct assay: PMID 27708159]
   occurs in: cytoplasm [PMID 20348923]
   part of: T follicular helper cell differentiation [PMID 30523347]
4. protein serine/threonine kinase activity, enabled by TBK1 [direct assay: PMID 27103069]
   occurs in: cytoplasm [PMID 14703513]
   part of: T follicular helper cell differentiation [PMID 27135603]

Gene products: ICOS, ICOSLG, PIK3R1, TBK1